Organism: Mycobacteriaceae
Source: RegPrecise 3
Regulator type: RNA regulatory element
Genomes: Mycobacterium tuberculosis H37Rv (3 genes); Mycobacterium sp. JLS (4 genes); Mycobacterium marinum M (3 genes); Mycobacterium avium 104 (3 genes); Mycobacterium smegmatis str. MC2 155 (5 genes); Mycobacterium flavescens PYR-GCK (4 genes); Mycobacterium vanbaalenii PYR-1 (5 genes); Mycobacterium abscessus ATCC 19977 (4 genes)

Regulated gene orthologs, most conserved first:
- metY (O-acetylhomoserine sulfhydrylase (EC 2.5.1.49) / O-succinylhomoserine sulfhydrylase (EC 2.5.1.48)): 8 of 8 genomes (Rv3340, Mjls_1235, MMAR_1185, MAV_4315, MSMEG_1652, Mflv_4875, Mvan_1554, MAB_3687)
- metX (Homoserine O-acetyltransferase (EC 2.3.1.31)): 8 of 8 genomes (Rv3341, Mjls_1234, MMAR_1184, MAV_4316, MSMEG_1651, Mflv_4876, Mvan_1553, MAB_3688)
- draG (Probable ADP-ribosylglycohydrolase): 2 of 8 genomes (MSMEG_1272, Mvan_1105)
- MAB_0512 (Probable aminotransferase/cysteine desulfurase): 1 of 8 genomes (MAB_0512)

Regulog: SAM-IV - Mycobacteriaceae
Biological process: Sulfur metabolism
Effector: S-adenosylmethionine
Regulator family: RF00634
